Organism: Homo sapiens
EC: 4.2.1.1
Location: Cytoplasm (Probable)
General function: Involved in carbonate dehydratase activity
Specific function: Reversible hydration of carbon dioxide.
Domains: Carb_anhydrase (PF00194)

Reactions:
Hydrogen carbonate = CO(2)+ Water = CO(2) (experimental data)
reaction R00132 (experimental data)

Associated metabolites:
Ethoxzolamide (PMID 18336310); Methazolamide (PMID 18336310); Acetazolamide (PMID 18336310); Zonisamide (PMID 19703035, 18537527, 18782051, 17762320, 17582922); Dichlorphenamide (PMID 18336310); Zinc; Carbon dioxide; Water; Hydrogen carbonate

Gene Ontology:
Biological process: small molecule metabolic process; one-carbon metabolic process; bicarbonate transport
Cellular component: cytosol
Function: carbon-oxygen lyase activity; hydro-lyase activity; carbonate dehydratase activity; cation binding; transition metal ion binding; zinc ion binding; lyase activity; catalytic activity; binding; metal ion binding; ion binding
Molecular function: carbonate dehydratase activity; zinc ion binding; metal ion binding
Process: metabolic process; cellular metabolic process; one-carbon metabolic process

References:
PMID 15489334, PMID 10493829, PMID 16807956, PMID 16686544, PMID 17127057, PMID 19186056, PMID 19206230, PMID 17314045, PMID 17705204, PMID 1783392

Protein: Carbonic anhydrase 7 (gene CA7, UniProt P43166, HMDBP04948, locus 16q22.1); also called CA-VII, Carbonate dehydratase VII, Carbonic anhydrase VII, SubName: Carbonic anhydrase VII, isoform CRA_d